Organism: Saccharomyces cerevisiae S288C
EC: 1.1.1.270

Reactions catalysed:
3-Keto-4-methylzymosterol + NADPH + Hydrogen Ion => NADP + 4a-Methylzymosterol
5α-cholesta-8,24-dien-3-one + NADPH + Hydrogen Ion => Zymosterol + NADP

Function:
Responsible for the reduction of the keto group on the C-3 of sterols. Also facilitates the association of ERG7 with lipid particles preventing its digestion in the endoplasmic reticulum and the lipid particles.

Enzyme or complex: 3-keto sterol reductase (ERG27, UniProt Q12452)